NARS1 (Homo sapiens): relations recorded in HumanCyc
Pathway Commons derived these pairs by rule from the database's reactions. Any PMIDs belong to those reactions, and may not test the pair.

NARS1 catalyses a step that follows the step catalysed by ASNS [PMID 2564390, 9421509]; SLC38A5.
NARS1 catalyses a step that precedes the step catalysed by AK1; AK2 [PMID 5484814, 6182143, 9421509]; AK3; AK4; AK5 [PMID 10215863]; AK7; AK8; AMPD1 [PMID 1429593, 9421509, 9857047]; AMPD2 [PMID 1429593, 7646062, 9421509, 9857047, 15646034]; AMPD3 [PMID 1429593, 9421509, 9857047]; NT5C1A [PMID 8967393, 11133996]; NT5C1B [PMID 9421509, 11690631, 12750059]; NT5C2; NT5C3A; NT5E.